Pathway figure: Mineralization of Decachlorobiphenyl in Concrete Using Alcohol Washing Followed by UV Irradiation
Paper: Mineralization of Decachlorobiphenyl in Concrete Using Alcohol Washing Followed by UV Irradiation. Tae-Kyoung Kim, et al. J Hazard Mater. 2026 Apr 01;507(NA). PMC13220846, S1

Caption: Proposed transformation pathway of decachlorobiphenyl under UV254 irradiation in ethanol, illustrating stepwise dechlorination and mineralization
